# HPM1

Organism: Saccharomyces cerevisiae S288C
Source: Gene Ontology annotations (SGD)

Targets (1):
- RPL3 (S000005589), 60S ribosomal protein uL3 RPL3: target of protein-L-histidine N-tele-methyltransferase activity, mutant phenotype, PMID 20864530

Regulator gene: S000001372, protein-histidine N-methyltransferase
